Relations of Homo sapiens LMO7DN in Comparative Toxicogenomics Database, through Pathway Commons

LMO7DN is affected by aristolochic acid A [PMID 33212167].